A KEGG ortholog group

Reactions catalysed
* L-Cysteine + H2O <=> Hydrogen sulfide + Pyruvate + Ammonia (R00782)
* L-Cystathionine + H2O <=> L-Cysteine + Ammonia + 2-Oxobutanoate (R01001)
* L-Cystine + H2O <=> Pyruvate + Ammonia + Thiocysteine (R02408)
* L-Selenomethionine + H2O <=> Methaneselenol + Ammonia + 2-Oxobutanoate (R04770)
* L-Selenocystathionine + H2O <=> L-Selenocysteine + Ammonia + 2-Oxobutanoate (R04930)
* Se-Methyl-L-selenocysteine + H2O <=> Pyruvate + Ammonia + Methaneselenol (R09366)

Pathways
* Glycine, serine and threonine metabolism (map00260)
* Cysteine and methionine metabolism (map00270)
* Selenocompound metabolism (map00450)
* One carbon pool by folate (map00670)
* Metabolic pathways (map01100)
* Biosynthesis of secondary metabolites (map01110)
* Biosynthesis of amino acids (map01230)

Modules
* Cysteine biosynthesis, homocysteine + serine => cysteine (M00338)

Diseases
* Cystathioninuria (H00182)

Functional classification
* KEGG Orthology (KO) > Brite Hierarchies > Protein families: signaling and cellular processes > Exosome
* Enzymes > 4. Lyases > 4.4  Carbon-sulfur lyases > 4.4.1  Carbon-sulfur lyases (only sub-subclass identified to date) > 4.4.1.1  this ortholog
* Exosome > Exosomal proteins > Exosomal proteins of other body fluids (saliva and urine)

The ortholog described above: cystathionine gamma-lyase
KEGG ortholog K01758
Symbol: CTH
EC: 4.4.1.1

Genes in model organisms
* Homo sapiens (human): CTH
* Mus musculus (house mouse): Cth
* Drosophila melanogaster (fruit fly): Cth
* Caenorhabditis elegans (nematode): cth-1, cth-2
* Saccharomyces cerevisiae (budding yeast): CYS3
* Rattus norvegicus (rat): Cth
* Danio rerio (zebrafish): cth, cthl
* Pseudomonas aeruginosa PAO1: PA0400

Cross-references
* COG: COG0626
* GO: 0004123

References
* Lu Y et al. Cloning and nucleotide sequence of human liver cDNA encoding for cystathionine gamma-lyase. Biochem Biophys Res Commun 189:749-58 (1992) PMID:1339280
